Curated chemical-gene interactions, Comparative Toxicogenomics Database
Organism: organism not stated

Interactions in context:
- the compound binds to and results in increased activity of NR1H3 protein (PMID 12595494)

Compound: 25-hydroxycholesterol (MeSH C007997)
